B cell signaling pathways in SLE by IPA
Protective Role of Dietary Short-Chain Fatty Acid Propionate against Autoimmune Responses and Pathology of Systemic Lupus Erythematosus in MRL-lpr Mice. Hui Wang, et al. J Nutr. 2025 Jul 02;NA(NA). PMC12797317, F7

B cell signaling pathways in SLE by IPA. The genes in green are downregulated, and those in orange are predicted activation, whereas those in blue are predicted inhibition. The intensity of the shading shows to what degree each gene was up- or downregulated. A solid line represents a direct interaction between the 2 gene products, and a dotted line means there is an indirect interaction. IPA, ingenuity pathways analysis; SLE, systemic lupus erythematosus; TLR7, Toll-like receptor 7; TLR9, Toll-like receptor 9; RAS/ERK1/2, RAS–MEK–extracellular signal-related kinase; BTK, Bruton tyrosine kinase

Candidate Homo sapiens genes, from OCR of the figure and alias matching: CD40LG, CD40, CD19, TLR9, VAV1, TNFSF13B, IL6, IFNG, IL10, IL21, TNFRSF13C, CD72, PAG1, CD22, CD5, PDCD1, CD79B, CD79A, CSK, MIR30A, CBL, PTPN6, BLNK, PIK3AP1, GRB2, GAB1, MYD88, BTK, IRAK4, PLCG2, PDPK1, RAF1, IRAK1, PTPN11, PIM2, MTOR, BAD, GSK3B, TRAF6, MAP3K7, CTNNB1, IRF3, IRF7, IRF5, TRAF3, NFKB2, TYK2, JAK1, JAK2, STAT3, STAT1, STAT2, IRF9, NFKB1, CCND3, CCND1, MYC, BCL2L1, BCL2, MCL1, CCND2, BCL2L11, TLR7
Candidate Mus musculus genes, from OCR of the figure and alias matching: Cd40lg, Cd40, Cd19, Tlr9, Vav1, Tnfsf13b, Il6, Ifng, Il10, Il21, Tnfrsf13c, Cd72, Pag1, Cd22, Cd5, Pdcd1, Cd79b, Cd79a, Csk, Mir30a, Cbl, Ptpn6, Blnk, Pik3ap1, Grb2, Gab1, Myd88, Btk, ras, Irak4, Plcg2, Pdpk1, Raf1, Irak1, Ptpn11, Pim2, Mtor, Bad, Gsk3b, Traf6, Map3k7, Ctnnb1, Irf3, Irf7, Irf5, Traf3, Nfkb2, Tyk2, Jak1, Jak2, pl, Stat3, Stat1, Stat2, Irf9, Nfkb1, Ccnd3, Ccnd1, Myc, Bcl2l1, Bcl2, Mcl1, Ccnd2, Bcl2l11, Tlr7
